Acetaminophen (part 3 of 6)
Rattus norvegicus, Comparative Toxicogenomics Database, MeSH D000082

- Akr1c14, Arg1, Calr, Cbr1, Cyp51, Fkbp2, G6pd, Hmgcr, Psat1, Pura, Rab10, Sult1a1 (PMID 18246545)
- Acaa1a, Acly, Amacr, Fads1, Fasn, G6pc1, Hmgcs1, Oat, Scd, Sult2a1 (PMID 15084756)
- Cyp2b2, Decr2, Dpys, Ech1, Gnmt, Gstm2, Hal, Mbl1, Ttpa, Upb1 (PMID 18346771)
- Cav2, Mir185, Mir296, Mir330, Mir34c, Mir433, Mir434, Mir484 (PMID 22112502)
- Abcc8, Gast, Nox4, Slco1a4, SULT1C1, Thra, Tshr (PMID 15976192)
- Cyp2c11, Cyp2e1, Cyp3a2, Gsta2, Sult1b1, Ugt2b1 (PMID 17126469)
- Nos1, Nos2, Nos3, Ptgs1, Ptgs2 (PMID 16172162)
- Ccnd1, Cyp1a1, Dcn, Psmb9 (PMID 17202759)
- Ccnh, Cdk7, Mdm2, Mnat1 (PMID 21807079)
- Bax, Il11ra1, Myc (PMID 20732408)
- Gclc, Hmox1, Nqo1 (PMID 26767949)
- Nfe2l2, Scd, Srebf1 (PMID 17202758)
- Abcb1b, Mgmt (PMID 12883083)
- Mir103a1, Mir132 (PMID 22363424)
- Ace2 (PMID 32808185)
- Bcl2 (PMID 22093918)
- Cyp1a2 (PMID 12969438)
- Dnmt3a (PMID 29665328)
- Gamt (PMID 19103213)
- Htr2a (PMID 25128769)
- Mir122 (PMID 22563491)
- Smad2 (PMID 16701773)
- Sstr3 (PMID 17088403)

Acetaminophen affects the expression of mRNA:
- Adcy7, Adgrg6, Aff4, Akap6, Aldh6a1, Aldoc, Alpk3, Amd1, Anln, Apold1, Appbp2, Arg1, Arhgap33, Atg10, Atp13a2, Azin1, Bambi, Birc3, C1qtnf2, Calr, Ccl2, Cdin1, Cdkn1a, Cgref1, Clca2, Clic5, Cmpk2, Cntln, Col8a1, Cxcr3, Dad1, Dhx34, Duox1, Dusp13b, Epn3, Fcho1, Gipc2, H1f4, H2bc4, Has1, Hist1h2ao, Hist1h2bq, Hist2h4a, Hmx3, Htatip2, Irak3, Itk, Jph2, Lat2, Lgr4, Lsm6, Mat1a, Mbp, Mllt11, Ncald, Nectin4, Nek2, Nek2l1, Neurl1, Nlrp3, Nuf2, Oasl, Pkdcc, Plce1, Prickle4, Psen2, Rangrf, Rasgrp3, Rbm14, Slc16a11, Slc22a15, Slc27a1, Spag5, Spta1, Sytl2, Tbc1d9, Tgfb2, Tmem71, Tnfaip3, Tram1l1, Trim17, Ube2h, Ufsp1, Unc13d, Vxn, Wif1, Wnt7b, Yif1b, Zdhhc15, Zmynd15 (PMID 33387578)
- Mir100, Mir143, Mir150, Mir155, Mir15b, Mir192, Mir193a, Mir214, Mir22, Mir222, Mir223, Mir27a, Mir27b, Mir28, Mir29a, Mir29c, Mir30d, Mir31, Mir322, Mir328, Mir34c, Mir375, Mir425, Mir484, Mir494, Mir872, Mir877, Mir93, Mir99a, Mir99b, Mirlet7e (PMID 24863736)
- Alox5ap, Bcl2l1, Ccr1, Cd3d, Cd79b, Cd86, Crispld2, Ddah1, Eno3, Ggt1, Grk5, Hk3, Il1rap, Il9r, Jup, Lat, Ltb4r, Mmp9, Nos2, Nrp1, Socs3, Tgm1 (PMID 19784758)
- Akt1, Casp2, Cdkn1b, Grb2, Gsk3b, Hmox1, Itgb1, Mapk1, Mapk3, Mt1a, Nfe2l2, Nfkb1, Pcna, Pparg, Src, Tp53 (PMID 16701773)
- Alas1, Ass1, Cyp2c11, Cyp2c23, Cyp2d2, Cyp2j3, Cyp3a2, Cyp3a9, Fmo3, Got1, Oat, Sds, Tat, Tdo2 (PMID 17366322)
- Cbr1, Cox8a, Cyp2c13, Cyp51, Dnajb1, Fkbp1a, Gadd45a, Hspa1a, Hspa1b, Jun, Sult1a1, Sult1c3, Sult1e1 (PMID 18246545)
- Dgat2, Il1r2, Oas1a, Slpi, Snx18, Tctn1 (PMID 17984051)
- Ahcy, Cdo1, Gnmt (PMID 19103213)
- Ccr2, Clu, Lcn2 (PMID 20623750)
- Mir200b, Mirlet7a1, Mirlet7c-2 (PMID 27397436)
- Aldh2, G6pd (PMID 15800402)
- Erbb4, Nrxn1 (PMID 25607892)
- Gsta5, RT1-Bb (PMID 17202759)
- Actb (PMID 20732408)
- Cyp1a2 (PMID 11245408)
- Msmo1 (PMID 15084756)
- UGT1A6 (PMID 12883083)

Acetaminophen results in increased expression of protein:
- Aldh7a1, Arg1, Atp5f1c, Capns1, Cat, Etfdh, Gk, Hspd1, Ide, Mthfd1, Nat1, Nsfl1c, Pah, Pc, Pdia3, Psma3, Psmc2, Rgn, Tuba1c, Urod (PMID 16538041)
- Acadm, Aldoa, Ass1, Crk, Des, Eno1, Fgg, Gapdh, Gnb1, Gpx1, Hp, Orm1, Otx1, Psma1, Psma5, Psmb7, Rpsa, Serpina3n, Tpi1 (PMID 15800402)
- Actb, Apoh, C4a, Ca2, Ccl2, Fetub, Gc, Gda, Gpt, Hpx, Lap3, Mug1, Otc, Psma4, Serpina1, Timp1, Tnf (PMID 16687475)
- Ak4, Bckdha, Ca3, Glud1, Me1 (PMID 16538043)
- Cyp1a2, Cyp2b1, Cyp2b2, Cyp2e1 (PMID 18798224)
- Aurkb, Cdkn1a, Incenp (PMID 23411599)
- Casp3, Casp9, Havcr1 (PMID 22093918)
- Ghr, IGF1RA, Ngfr (PMID 17088403)
- Kdr, Mki67, Vegfa (PMID 17431590)
- ABCB1, Abcc2 (PMID 15276087)
- Cst3, Il18 (PMID 35020164)
- Il1b, Map1lc3b (PMID 28682524)
- Bax (PMID 11562448)
- Gpt2 (PMID 19085960)
- Hmox1 (PMID 11019995)
- Hspa1a (PMID 15690153)
- Ifng (PMID 18237725)
- Il6 (PMID 31777137)
- Nos2 (PMID 19922764)
- Phlpp2 (PMID 26767949)
- Sod2 (PMID 12051994)

Acetaminophen affects the expression of protein:
- Acadl, Actr3, Ahcy, Alad, Ass1, C3, Fah, Ftcd, Gnmt, Gss, Hal, Hp, Ttr, Uroc1 (PMID 16687475)
- Apoa1, Apoe, Gc, Gsn, Hpd, Hpx, Pnp, Pon1, Pzp2, Rbp1, Spin2a (PMID 16099942)
- Aldh2, G6pd (PMID 15800402)
- Aldob (PMID 16538041)
- Fos (PMID 19463908)
- Mki67 (PMID 26011634)

Acetaminophen results in decreased expression of protein:
- Ca2, Fabp5, Idi1, Ndrg2, Sult1e1, Vcp (PMID 16538041)
- Apoe, Rbp4, Serpinc1 (PMID 16687475)
- H2ax, Top2a, Ubd (PMID 26011634)
- Mfn1, Mfn2, Opa1 (PMID 27792760)
- Cdkn1a, Tp53 (PMID 16330492)
- Hmox1, Nqo1 (PMID 26767949)
- Il1b, Tnf (PMID 24448467)
- Sod2, Tf (PMID 16538043)
- Abcg2 (PMID 24631341)
- Alb (PMID 20804811)
- Bcl2 (PMID 22093918)
- Cat (PMID 16532256)
- Nfe2l2 (PMID 31777137)

Acetaminophen results in increased activity of protein:
- Akt1, Brca1, Fgf2, Tgfb1, Tp53 (PMID 25858767)
- Cyp2e1, CYP3A4 (PMID 19932728)
- Gpt, Gpt2 (PMID 19085960)
- Casp3 (PMID 11562448)
- Casp9 (PMID 26767949)
- Cat (PMID 16172162)
- Mpo (PMID 18597074)
- Slc6a4 (PMID 10849027)
- Tk1 (PMID 17431590)

Acetaminophen results in decreased activity of protein:
- Acox1, Hnf1a, Hnf4a, Pkd1 (PMID 25858767)
- Cat, Gpx1, Gsr (PMID 15707775)
- Ckb (PMID 19688255)
- Htr2a (PMID 10849027)
- Nqo1 (PMID 26767949)
- Ptgs2 (PMID 24448467)

Acetaminophen results in increased expression of mRNA alternative form:
- Mir10a, Mir19a, Mir200a, Mir218-1, Mir29b2, Mir337, Mirlet7c-1 (PMID 22363424)

Acetaminophen affects the methylation of gene:
- E2f1, Fbxo15, Mlh3, Mrps16, Plppr2, Sirt7 (PMID 29381301)

Acetaminophen results in increased phosphorylation of protein:
- Mdm2, Tp53 (PMID 16330492)
- Cdkn1a (PMID 26011634)
- Mapk9 (PMID 26767949)

Acetaminophen results in decreased phosphorylation of protein:
- Akt1, Gsk3b (PMID 26767949)

Acetaminophen results in increased expression of protein modified form:
- Bcl2, Bcl2l1 (PMID 20166895)

Acetaminophen results in increased cleavage of protein:
- Casp3 (PMID 20097795)
- Casp9 (PMID 19922764)

Acetaminophen results in decreased activity of:
- Casp9 (PMID 20079345)
- Kng1 (PMID 1334751)

Acetaminophen results in decreased expression of mRNA alternative form:
- Mir141, Mir764 (PMID 22363424)

Acetaminophen results in increased secretion of protein:
- Ca3 (PMID 24038040)

Acetaminophen affects the localization of protein:
- Gjb1 (PMID 20097795)

Acetaminophen affects the activity of protein:
- Gpt (PMID 20804811)

Acetaminophen results in decreased secretion of protein:
- Hamp (PMID 24038040)

Acetaminophen metabolite results in decreased activity of protein:
- Txnrd1 (PMID 24661219)

Acetaminophen affects the expression of mRNA alternative form:
- Vegfa (PMID 17431590)

Interactions in context:
- Acetaminophen promotes the reaction [ABCB1 protein results in increased transport of Digoxin] (PMID 15276087)
- ABCC2 protein affects the export of Acetaminophen analog (PMID 15860656)
- ABCC2 protein affects the reaction [Acetaminophen results in increased activity of SORD protein] (PMID 16271353)
- ABCC2 protein affects the susceptibility to Acetaminophen (PMID 16271353)
- ABCC2 protein results in increased export of Acetaminophen (PMID 16271353)
- [Acetaminophen co-treated with Uranium analog] results in increased expression of ABCC2 mRNA (PMID 17126469)
- Acetaminophen promotes the reaction [ABCC2 protein results in increased transport of Glutathione Disulfide] (PMID 15276087)
- Acetaminophen promotes the reaction [ABCC2 protein results in increased transport of S-(2,4-dinitrophenyl)glutathione] (PMID 15276087)
- Uranium analog promotes the reaction [Acetaminophen results in increased expression of ABCC2 mRNA] (PMID 17126469)
- [allyl sulfide results in increased expression of ABCC3 protein] which affects the export of Acetaminophen metabolite (PMID 12920174)
- [[Methionine deficiency co-treated with Choline deficiency] results in increased expression of ABCC3 protein] which results in increased export of Acetaminophen metabolite (PMID 17640958)
- [oltipraz results in increased expression of ABCC3 protein] which affects the export of Acetaminophen metabolite (PMID 12920174)
- [Phenobarbital results in increased expression of ABCC3 protein] which affects the export of Acetaminophen metabolite (PMID 12920174)
- [stilbene oxide results in increased expression of ABCC3 protein] which affects the export of Acetaminophen metabolite (PMID 12920174)
- ABCG2 protein affects the export of Acetaminophen analog (PMID 15860656)
- [bisphenol A co-treated with enzacamene co-treated with octylmethoxycinnamate co-treated with butylparaben co-treated with Androgen Antagonists co-treated with Acetaminophen] results in decreased expression of ACTN1 mRNA (PMID 25607892)
- [bisphenol A co-treated with enzacamene co-treated with octylmethoxycinnamate co-treated with butylparaben co-treated with Androgen Antagonists co-treated with Acetaminophen] results in decreased expression of ADAM17 mRNA (PMID 25607892)
- morin inhibits the reaction [Acetaminophen results in decreased phosphorylation of AKT1 protein] (PMID 26767949)
- Acetylcysteine inhibits the reaction [Acetaminophen results in decreased expression of ALB protein] (PMID 20804811)
- chrysin inhibits the reaction [Acetaminophen results in decreased expression of ALB protein] (PMID 30794797)
- Curcumin inhibits the reaction [Acetaminophen results in decreased expression of ALB protein] (PMID 20804811)
- Quercetin inhibits the reaction [Acetaminophen results in decreased expression of ALB protein] (PMID 20804811)
- [Plasticizers co-treated with Fungicides, Industrial co-treated with Linuron co-treated with enzacamene co-treated with octylmethoxycinnamate co-treated with Dichlorodiphenyl Dichloroethylene co-treated with butylparaben co-treated with Acetaminophen] results in decreased expression of AVP mRNA (PMID 34383603)
- Fatty Acids, Omega-3 affects the reaction [Acetaminophen results in increased expression of BAX protein] (PMID 32909844)
- morin inhibits the reaction [Acetaminophen results in increased expression of BAX protein] (PMID 26767949)
- Silymarin affects the reaction [Acetaminophen results in increased expression of BAX protein] (PMID 32909844)
- Acetaminophen inhibits the reaction [Vitamin K 3 results in decreased expression of BCL2 mRNA] (PMID 19265712)
- Acetaminophen inhibits the reaction [Vitamin K 3 results in decreased expression of BCL2 protein] (PMID 19265712)
- Hesperidin inhibits the reaction [Acetaminophen results in decreased expression of BCL2 mRNA] (PMID 22093918)
- Hesperidin inhibits the reaction [Acetaminophen results in decreased expression of BCL2 protein] (PMID 22093918)
- morin inhibits the reaction [Acetaminophen results in decreased expression of BCL2 protein] (PMID 26767949)
- pyrazolanthrone inhibits the reaction [Acetaminophen results in increased expression of BCL2 protein modified form] (PMID 20166895)
- Taurine inhibits the reaction [Acetaminophen results in increased expression of BCL2 protein modified form] (PMID 20166895)
- pyrazolanthrone inhibits the reaction [Acetaminophen results in increased expression of BCL2L1 protein modified form] (PMID 20166895)
- Taurine inhibits the reaction [Acetaminophen results in increased expression of BCL2L1 protein modified form] (PMID 20166895)
- [bisphenol A co-treated with enzacamene co-treated with octylmethoxycinnamate co-treated with butylparaben co-treated with Androgen Antagonists co-treated with Acetaminophen] results in decreased expression of BSN mRNA (PMID 25607892)
- [bisphenol A co-treated with enzacamene co-treated with octylmethoxycinnamate co-treated with butylparaben co-treated with Androgen Antagonists co-treated with Acetaminophen] affects the expression of CACNA1C mRNA (PMID 25607892)
- [bisphenol A co-treated with enzacamene co-treated with octylmethoxycinnamate co-treated with butylparaben co-treated with Androgen Antagonists co-treated with Acetaminophen] results in increased expression of CACNA1D mRNA (PMID 25607892)
- [bisphenol A co-treated with enzacamene co-treated with octylmethoxycinnamate co-treated with butylparaben co-treated with Androgen Antagonists co-treated with Acetaminophen] results in decreased expression of CACNA1G mRNA (PMID 25607892)
- [bisphenol A co-treated with enzacamene co-treated with octylmethoxycinnamate co-treated with butylparaben co-treated with Androgen Antagonists co-treated with Acetaminophen] results in decreased expression of CACNA1I mRNA (PMID 25607892)
- [bisphenol A co-treated with enzacamene co-treated with octylmethoxycinnamate co-treated with butylparaben co-treated with Androgen Antagonists co-treated with Acetaminophen] results in increased expression of CACNA2D1 mRNA (PMID 25607892)
- [bisphenol A co-treated with enzacamene co-treated with octylmethoxycinnamate co-treated with butylparaben co-treated with Androgen Antagonists co-treated with Acetaminophen] results in increased expression of CACNA2D2 mRNA (PMID 25607892)
- [bisphenol A co-treated with enzacamene co-treated with octylmethoxycinnamate co-treated with butylparaben co-treated with Androgen Antagonists co-treated with Acetaminophen] affects the expression of CACNA2D3 mRNA (PMID 25607892)
- [bisphenol A co-treated with enzacamene co-treated with octylmethoxycinnamate co-treated with butylparaben co-treated with Androgen Antagonists co-treated with Acetaminophen] results in decreased expression of CACNB2 mRNA (PMID 25607892)
- [bisphenol A co-treated with enzacamene co-treated with octylmethoxycinnamate co-treated with butylparaben co-treated with Androgen Antagonists co-treated with Acetaminophen] results in increased expression of CACNB3 mRNA (PMID 25607892)
- [bisphenol A co-treated with enzacamene co-treated with octylmethoxycinnamate co-treated with butylparaben co-treated with Androgen Antagonists co-treated with Acetaminophen] results in decreased expression of CACNG6 mRNA (PMID 25607892)
- [bisphenol A co-treated with enzacamene co-treated with octylmethoxycinnamate co-treated with butylparaben co-treated with Androgen Antagonists co-treated with Acetaminophen] results in increased expression of CAMK2B mRNA (PMID 25607892)
- [Plasticizers co-treated with Fungicides, Industrial co-treated with Linuron co-treated with enzacamene co-treated with octylmethoxycinnamate co-treated with Dichlorodiphenyl Dichloroethylene co-treated with butylparaben co-treated with Acetaminophen] results in increased expression of CARTPT mRNA (PMID 34383603)
- [bisphenol A co-treated with enzacamene co-treated with octylmethoxycinnamate co-treated with butylparaben co-treated with Androgen Antagonists co-treated with Acetaminophen] results in decreased expression of CASK mRNA (PMID 25607892)
- Acetaminophen results in increased cleavage of and results in increased activity of CASP3 protein (PMID 19922764)
- arjunolic acid inhibits the reaction [Acetaminophen results in increased cleavage of and results in increased activity of CASP3 protein] (PMID 19922764)
- benzoylcarbonyl-aspartyl-glutamyl-valyl-aspartyl-fluoromethyl ketone inhibits the reaction [Acetaminophen results in increased activity of CASP3 protein] (PMID 11562448)
- chrysin inhibits the reaction [Acetaminophen results in increased activity of CASP3 protein] (PMID 28682524)
- Fatty Acids, Omega-3 affects the reaction [Acetaminophen results in increased expression of CASP3 protein] (PMID 32909844)
- Hesperidin inhibits the reaction [Acetaminophen results in increased expression of CASP3 mRNA] (PMID 22093918)
- Hesperidin inhibits the reaction [Acetaminophen results in increased expression of CASP3 protein] (PMID 22093918)
- morin inhibits the reaction [Acetaminophen results in increased activity of CASP3 protein] (PMID 26767949)
- morin inhibits the reaction [Acetaminophen results in increased cleavage of CASP3 protein] (PMID 26767949)
- Silymarin affects the reaction [Acetaminophen results in increased expression of CASP3 protein] (PMID 32909844)
- Hesperidin inhibits the reaction [Acetaminophen results in increased expression of CASP9 mRNA] (PMID 22093918)
- Hesperidin inhibits the reaction [Acetaminophen results in increased expression of CASP9 protein] (PMID 22093918)
- morin inhibits the reaction [Acetaminophen results in increased activity of CASP9 protein] (PMID 26767949)
- Acetaminophen promotes the reaction [Arsenic results in decreased activity of CAT protein] (PMID 21219961, 22120977)
- Acetylcysteine inhibits the reaction [Acetaminophen results in decreased activity of CAT protein] (PMID 33882750)
- chrysin inhibits the reaction [Acetaminophen results in decreased activity of CAT protein] (PMID 28682524)
- CSF3 protein inhibits the reaction [Acetaminophen results in decreased activity of CAT protein] (PMID 33882750)
- Curcumin inhibits the reaction [Acetaminophen results in decreased activity of CAT protein] (PMID 33350580)
- erdosteine inhibits the reaction [Acetaminophen results in decreased expression of CAT protein] (PMID 16532256)
- Hesperidin inhibits the reaction [Acetaminophen results in decreased activity of CAT protein] (PMID 22093918)
- isocytisoside inhibits the reaction [Acetaminophen results in decreased activity of CAT protein] (PMID 15707775)
- morin inhibits the reaction [Acetaminophen results in decreased activity of CAT protein] (PMID 26767949)
- S-methylisothiopseudouronium inhibits the reaction [Acetaminophen results in decreased activity of CAT protein] (PMID 22885820)
- sodium arsenite promotes the reaction [Acetaminophen results in decreased activity of CAT protein] (PMID 19932728)
- Acetaminophen inhibits the reaction [Vitamin K 3 results in increased expression of CCL3 mRNA] (PMID 19265712)
- Acetaminophen inhibits the reaction [Vitamin K 3 results in increased secretion of CCL3 protein] (PMID 19265712)
- Acetaminophen inhibits the reaction [Vitamin K 3 results in increased expression of CCL5 mRNA] (PMID 19265712)
- Acetaminophen inhibits the reaction [Vitamin K 3 results in increased secretion of CCL5 protein] (PMID 19265712)
- [bisphenol A co-treated with enzacamene co-treated with octylmethoxycinnamate co-treated with butylparaben co-treated with Androgen Antagonists co-treated with Acetaminophen] results in decreased expression of CD44 mRNA (PMID 25607892)
- Chlormethiazole inhibits the reaction [Acetaminophen results in increased degradation of CDKN1A protein] (PMID 16330492)
- [Deferoxamine co-treated with Acetylcysteine] inhibits the reaction [Acetaminophen results in decreased activity of CKB protein] (PMID 19688255)
- sodium arsenite inhibits the reaction [Acetaminophen results in increased expression of CNR1 mRNA] (PMID 24448467, 25128769)
- [bisphenol A co-treated with enzacamene co-treated with octylmethoxycinnamate co-treated with butylparaben co-treated with Androgen Antagonists co-treated with Acetaminophen] results in decreased expression of CNTN3 mRNA (PMID 25607892)
- [bisphenol A co-treated with enzacamene co-treated with octylmethoxycinnamate co-treated with butylparaben co-treated with Androgen Antagonists co-treated with Acetaminophen] results in decreased expression of CNTN4 mRNA (PMID 25607892)
- [Plasticizers co-treated with Fungicides, Industrial co-treated with Linuron co-treated with enzacamene co-treated with octylmethoxycinnamate co-treated with Dichlorodiphenyl Dichloroethylene co-treated with butylparaben co-treated with Acetaminophen] affects the expression of CRH mRNA (PMID 34383603)
- CSF3 protein inhibits the reaction [Acetaminophen results in increased expression of GPT protein] (PMID 33882750)
- Acetylcysteine inhibits the reaction [Acetaminophen results in increased expression of CST3 protein] (PMID 35020164)
- [boric acid results in increased abundance of Boron] inhibits the reaction [Acetaminophen results in increased expression of CST3 protein] (PMID 35020164)
- [bisphenol A co-treated with enzacamene co-treated with octylmethoxycinnamate co-treated with butylparaben co-treated with Androgen Antagonists co-treated with Acetaminophen] results in increased expression of CYP17A1 mRNA (PMID 25607892)
- [bisphenol A co-treated with enzacamene co-treated with octylmethoxycinnamate co-treated with butylparaben co-treated with Androgen Antagonists co-treated with Acetaminophen] results in increased expression of CYP19A1 mRNA (PMID 25607892)
- Acetaminophen inhibits the reaction [Tetrachlorodibenzodioxin results in increased activity of CYP1A1 protein] (PMID 18493746)
- Acetaminophen inhibits the reaction [Tetrachlorodibenzodioxin results in increased activity of CYP1A2 protein] (PMID 18493746)
- Choline deficiency inhibits the reaction [Acetaminophen results in increased expression of CYP1A2 protein] (PMID 18798224)
- CYP1A2 protein results in increased chemical synthesis of Acetaminophen (PMID 28438436)
- [CYP1A2 protein results in increased metabolism of Phenacetin] which results in increased chemical synthesis of Acetaminophen (PMID 28438436)
- [Dextran Sulfate results in decreased activity of CYP1A2 protein] which results in decreased chemical synthesis of Acetaminophen (PMID 28438436)
- [EGF protein co-treated with HGF protein] promotes the reaction [Acetaminophen results in decreased expression of CYP1A2 mRNA] (PMID 12969438)
- Choline deficiency inhibits the reaction [Acetaminophen results in increased expression of CYP2B1 protein] (PMID 18798224)
- Choline deficiency inhibits the reaction [Acetaminophen results in increased expression of CYP2B2 protein] (PMID 18798224)
- [Acetaminophen co-treated with Uranium analog] results in decreased expression of CYP2C11 mRNA (PMID 17126469)
- [Acetaminophen co-treated with Uranium analog] results in decreased expression of CYP2E1 mRNA (PMID 17126469)
- Acetaminophen results in increased expression of and results in increased activity of CYP2E1 protein (PMID 21170329)
- Acetaminophen results in increased phosphorylation of and results in increased activity of CYP2E1 protein (PMID 11562448)
- Arsenic inhibits the reaction [Acetaminophen results in increased activity of CYP2E1 protein] (PMID 19932728)
- Choline deficiency promotes the reaction [Acetaminophen results in increased expression of CYP2E1 protein] (PMID 18798224)
- Curcumin inhibits the reaction [Acetaminophen results in increased expression of CYP2E1 mRNA] (PMID 33350580)
- CYP2E1 protein affects the metabolism of Acetaminophen (PMID 15772367)
- CYP2E1 protein results in increased susceptibility to Acetaminophen (PMID 21130154)
- [Isoniazid results in increased expression of CYP2E1] which results in increased metabolism of Acetaminophen (PMID 20566340)
- Uranium analog promotes the reaction [Acetaminophen results in increased expression of CYP2E1 mRNA] (PMID 17126469)
- YH 439 inhibits the reaction [Acetaminophen results in increased phosphorylation of and results in increased activity of CYP2E1 protein] (PMID 11562448)
- [Acetaminophen co-treated with Uranium analog] results in decreased expression of CYP3A2 mRNA (PMID 17126469)
- Arsenic inhibits the reaction [Acetaminophen results in increased activity of CYP3A4 protein] (PMID 19932728)
- [bisphenol A co-treated with enzacamene co-treated with octylmethoxycinnamate co-treated with butylparaben co-treated with Androgen Antagonists co-treated with Acetaminophen] results in decreased expression of DCC mRNA (PMID 25607892)
- [bisphenol A co-treated with enzacamene co-treated with octylmethoxycinnamate co-treated with butylparaben co-treated with Androgen Antagonists co-treated with Acetaminophen] results in decreased expression of DLG4 mRNA (PMID 25607892)
- [bisphenol A co-treated with enzacamene co-treated with octylmethoxycinnamate co-treated with butylparaben co-treated with Androgen Antagonists co-treated with Acetaminophen] results in increased expression of DLGAP3 mRNA (PMID 25607892)
- [Plasticizers co-treated with Fungicides, Industrial co-treated with Linuron co-treated with enzacamene co-treated with octylmethoxycinnamate co-treated with Dichlorodiphenyl Dichloroethylene co-treated with butylparaben co-treated with Acetaminophen] results in decreased expression of DNM1 mRNA (PMID 34383603)
- [bisphenol A co-treated with enzacamene co-treated with octylmethoxycinnamate co-treated with butylparaben co-treated with Androgen Antagonists co-treated with Acetaminophen] results in decreased expression of DNMT3A mRNA (PMID 25607892)
- Acetaminophen inhibits the reaction [[KNG1 protein co-treated with F2 protein co-treated with EDN1 protein co-treated with Potassium Chloride] results in increased expression of TAC1 mRNA] (PMID 21811393)
- Acetaminophen inhibits the reaction [[KNG1 protein co-treated with F2 protein co-treated with EDN1 protein co-treated with Potassium Chloride] results in increased secretion of Dinoprostone] (PMID 21811393)
- [bisphenol A co-treated with enzacamene co-treated with octylmethoxycinnamate co-treated with butylparaben co-treated with Androgen Antagonists co-treated with Acetaminophen] results in decreased expression of EGF mRNA (PMID 25607892)
- [bisphenol A co-treated with enzacamene co-treated with octylmethoxycinnamate co-treated with butylparaben co-treated with Androgen Antagonists co-treated with Acetaminophen] results in decreased expression of ERBB2 mRNA (PMID 25607892)
- [bisphenol A co-treated with enzacamene co-treated with octylmethoxycinnamate co-treated with butylparaben co-treated with Androgen Antagonists co-treated with Acetaminophen] results in decreased expression of ERBB3 mRNA (PMID 25607892)
- [bisphenol A co-treated with enzacamene co-treated with octylmethoxycinnamate co-treated with butylparaben co-treated with Androgen Antagonists co-treated with Acetaminophen] results in decreased expression of ERBB4 mRNA (PMID 25607892)
- [bisphenol A co-treated with enzacamene co-treated with octylmethoxycinnamate co-treated with butylparaben co-treated with Androgen Antagonists co-treated with Acetaminophen] results in increased expression of ERBB4 mRNA (PMID 25607892)
- [Plasticizers co-treated with Fungicides, Industrial co-treated with Linuron co-treated with enzacamene co-treated with octylmethoxycinnamate co-treated with Dichlorodiphenyl Dichloroethylene co-treated with butylparaben co-treated with Acetaminophen] results in decreased expression of ESR1 mRNA (PMID 34383603)
- Acetaminophen inhibits the reaction [F2 protein affects the localization of PRKCE protein] (PMID 21811393)
- [bisphenol A co-treated with enzacamene co-treated with octylmethoxycinnamate co-treated with butylparaben co-treated with Androgen Antagonists co-treated with Acetaminophen] results in decreased expression of GABRA4 mRNA (PMID 25607892)
- [bisphenol A co-treated with enzacamene co-treated with octylmethoxycinnamate co-treated with butylparaben co-treated with Androgen Antagonists co-treated with Acetaminophen] results in decreased expression of GABRB1 mRNA (PMID 25607892)
- GCLC protein affects the susceptibility to Acetaminophen (PMID 17573345)
- GHR protein affects the susceptibility to Acetaminophen (PMID 17088403)
- N-(2-(4-(2-methoxyphenyl)-1-piperazinyl)ethyl)-N-(2-pyridinyl)cyclohexanecarboxamide inhibits the reaction [Acetaminophen results in increased expression of GHR mRNA] (PMID 17088403)
- GJB1 protein results in increased susceptibility to Acetaminophen (PMID 20097795)
- [bisphenol A co-treated with enzacamene co-treated with octylmethoxycinnamate co-treated with butylparaben co-treated with Androgen Antagonists co-treated with Acetaminophen] results in decreased expression of GLS mRNA (PMID 25607892)
- Acetylcysteine inhibits the reaction [Acetaminophen affects the activity of GPT protein] (PMID 20804811)
- Acetylcysteine inhibits the reaction [Acetaminophen results in increased expression of GPT protein] (PMID 33882750)
- Amlodipine inhibits the reaction [Acetaminophen results in increased activity of GPT protein] (PMID 29441826)
- chrysin inhibits the reaction [Acetaminophen results in increased activity of GPT protein] (PMID 28682524, 31625388)
- chrysin inhibits the reaction [Acetaminophen results in increased expression of GPT protein] (PMID 30794797)
- Curcumin inhibits the reaction [Acetaminophen affects the activity of GPT protein] (PMID 20804811)
- Fatty Acids, Omega-3 inhibits the reaction [Acetaminophen results in increased activity of GPT protein] (PMID 32909844)
- N-(2-(4-bromocinnamylamino)ethyl)-5-isoquinolinesulfonamide promotes the reaction [Acetaminophen results in increased activity of GPT protein] (PMID 24910983)
- nobiletin inhibits the reaction [Acetaminophen results in increased expression of GPT protein] (PMID 31777137)
